ITPR1, inositol 1,4,5-trisphosphate receptor, type 1 (Macaca mulatta)
============================================================

Lipid-related gene in the LIPID MAPS Proteome Database (LMP014278). Gene ID 703669.

Alternate names: inositol 1,4,5-trisphosphate receptor, type 1; inositol 1,4,5-triphosphate receptor, type 1;
Map Location: chromosome:2